TUBB3 (Homo sapiens): relations recorded in PhosphoSitePlus

TUBB3 has its phosphorylation controlled by CSNK2A1 [PMID 26586574]; SRC [PMID 16946300, 17360941, 18180459, 19534553, 19605366, 20090780 and 8 more].